The proposed signaling pathway for actin polymerization-mediated vasoconstriction after chronic hypoxia (CH)
Actin polymerization contributes to enhanced pulmonary vasoconstrictor reactivity after chronic hypoxia. Laura Weise-Cross, et al. Am J Physiol Heart Circ Physiol. 2018 May 1;314(5):H1011-H1021. PMC6008138, F8

Schematic of the proposed signaling pathway for actin polymerization-mediated vasoconstriction after chronic hypoxia (CH). Pathways in gray were hypothesized but not supported by experimental results. CytB, cytochalasin B; ETR, endothelin-1 receptor; ECM, extracellular matrix; ET-1, endothelin-1; LatB, latrunculin B; LIMK, LIM kinase; PASMC, pulmonary arterial smooth muscle cell; ROCK, Rho kinase; SMIFH2, small-molecule inhibitor of formin homology domain 2.

Candidate Homo sapiens genes, from OCR of the figure and alias matching: ACTA1, ACTG1, ACTA2, ACTB, CFL2, ROCK2, ROCK1, ACTG2, DSTN, MT-CYB, ACTC1, LIMK1, RHOA, CFL1, EDN1
